Pathway: UMP biosynthesis via salvage pathway
Organism: Arthrobacter sp. (strain FB24)

Class: Pyrimidine metabolism

Sub-pathway: UMP from uracil
Step 1 of 1: Uracil phosphoribosyltransferase, gene upp (Arth_0647), UniProt A0JSM6, EC 2.4.2.9
  UMP + diphosphate = 5-phospho-alpha-D-ribose 1-diphosphate + uracil [RHEA:13017]
  Cofactors: Mg(2+)
  Regulation: Allosterically activated by GTP.
  Evidence for the pathway: by sequence model
